DDR2: pathway-derived functional interactions
Reactome functional interaction network. Organism: Homo sapiens.

DDR2 is acted on by [expression control] EP300.